Organism: Escherichia coli K-12 MG1655
EC: 2.1.1.198
Location: Cytoplasm (Potential)
General function: Involved in protein binding
Specific function: Catalyzes the 2'-O-methylation of the ribose of cytidine 1402 (C1402) in 16S rRNA. In vitro, active on the assembled 30S subunit, but not naked 16S rRNA or 70S ribosomes

## Metabolites
S-Adenosylhomocysteine

## Gene Ontology
Function: catalytic activity; methyltransferase activity; transferase activity; transferase activity, transferring one-carbon groups
Process: metabolic process

## References
PMID 9278503, PMID 16738553, PMID 19965768

Protein: Ribosomal RNA small subunit methyltransferase I (rsmI, b3146, UniProt P67087); also called 16S rRNA 2'-O-ribose C1402 methyltransferase, rRNA (cytidine-2'-O-)-methyltransferase RsmI